RHEA:34123: olivetolic acid cyclase

Enzyme classification: EC 4.4.1.26, olivetolic acid cyclase
Equation: 3,5,7-trioxododecanoyl-CoA = olivetolate + CoA + H(+)
Left side:
- 3,5,7-trioxododecanoyl-CoA [3,5,7-trioxododecanoyl-CoA(4−)]: CHEBI:66957; formula C33H48N7O20P3S, charge -4; SMILES CCCCCC(=O)CC(=O)CC(=O)CC(=O)SCCNC(=O)CCNC(=O)[C@H](O)C(C)(C)COP(=O)([O-])OP(=O)([O-])OC[C@H]1O[C@@H](n2cnc3c(N)ncnc32)[C@H](O)[C@@H]1OP(=O)([O-])[O-]
Right side:
- olivetolate: CHEBI:66950; formula C12H15O4, charge -1; SMILES CCCCCc1cc(O)cc(O)c1C(=O)[O-]
- CoA [coenzyme A(4−)]: CHEBI:57287; formula C21H32N7O16P3S, charge -4; SMILES CC(C)(COP(=O)([O-])OP(=O)([O-])OC[C@H]1O[C@@H](n2cnc3c(N)ncnc32)[C@H](O)[C@@H]1OP(=O)([O-])[O-])[C@@H](O)C(=O)NCCC(=O)NCCS
- H(+) [hydron]: CHEBI:15378; formula H, charge 1; SMILES [H+]
Reaction SMILES (left to right): CCCCCC(=O)CC(=O)CC(=O)CC(=O)SCCNC(=O)CCNC(=O)[C@H](O)C(C)(C)COP(=O)([O-])OP(=O)([O-])OC[C@H]1O[C@@H](N2C=NC3=C2N=CN=C3N)[C@H](O)[C@@H]1OP(=O)([O-])[O-]>>CCCCCC1=CC(O)=CC(O)=C1C(=O)[O-].CC(C)(COP(=O)([O-])OP(=O)([O-])OC[C@H]1O[C@@H](N2C=NC3=C2N=CN=C3N)[C@H](O)[C@@H]1OP(=O)([O-])[O-])[C@@H](O)C(=O)NCCC(=O)NCCS.[H+]
Status: approved, chemically balanced.
Cross-references: MetaCyc RXN-13612; KEGG R10278

Enzymes curated in Swiss-Prot (1 proteins, 1 organisms):
- Cannabis sativa (Hemp) (Marijuana): OAC, Olivetolic acid cyclase (I6WU39; physiological direction left-to-right; experimental; PMID:22802619, PMID:26783002)

Literature: PMID:22802619, PMID:19454282
